Compound: Vibriobactin
KEGG compound C06769

Properties
Formula: C35H39N5O11
Exact mass: 705.2646
Mol weight: 705.71
Sequence: 0 DHBA  1 Thr
Type: NRP
Organism: Vibrio cholerae
Gene: 0-1 vibB [vch:VC0771] vibE [UP:Q9FDB2] vibF [UP:Q9FDB0]

Pathways
Biosynthesis of siderophore group nonribosomal peptides (map01053)
Biosynthesis of secondary metabolites (map01110)

Classification
Secondary metabolites in pathway maps [br08011.html] > Biosynthetic pathways and modules of secondary metabolites

Cross-references
CAS: 88217-23-6
PubChem: 8989
ChEBI: 9973
J-GLOBAL: J168.849I
